5-methyl-3-oxohexanoyl-[ACP] + NADPH + H(+) = (3R)-hydroxy-5-methylhexanoyl-[ACP] + NADP(+)
Rhea reaction RHEA:55116

Left side:
- 5-methyl-3-oxohexanoyl-[ACP]: GENERIC:9941; reactive part O-(S-5-methyl-3-oxohexanoylpantetheine-4'-phosphoryl)-L-serine residue (CHEBI:78822)
- NADPH [NADPH(4−)]: CHEBI:57783; formula C21H26N7O17P3, charge -4; SMILES NC(=O)C1=CN([C@@H]2O[C@H](COP(=O)([O-])OP(=O)([O-])OC[C@H]3O[C@@H](n4cnc5c(N)ncnc54)[C@H](OP(=O)([O-])[O-])[C@@H]3O)[C@@H](O)[C@H]2O)C=CC1
- H(+) [hydron]: CHEBI:15378; formula H, charge 1; SMILES [H+]
Right side:
- (3R)-hydroxy-5-methylhexanoyl-[ACP]: GENERIC:14095; reactive part O-(S-3R-hydroxy-5-methylhexanoylpantetheine-4'-phosphoryl)-L-serine residue (CHEBI:78986)
- NADP(+) [NADP(3−)]: CHEBI:58349; formula C21H25N7O17P3, charge -3; SMILES NC(=O)c1ccc[n+]([C@@H]2O[C@H](COP(=O)([O-])OP(=O)([O-])OC[C@H]3O[C@@H](n4cnc5c(N)ncnc54)[C@H](OP(=O)([O-])[O-])[C@@H]3O)[C@@H](O)[C@H]2O)c1
Reaction SMILES (left to right): *N[C@@H](COP(=O)([O-])OCC(C)(C)[C@@H](O)C(=O)NCCC(=O)NCCSC(=O)CC(=O)CC(C)C)C(*)=O.NC(=O)C1=CN([C@@H]2O[C@H](COP(=O)([O-])OP(=O)([O-])OC[C@H]3O[C@@H](N4C=NC5=C4N=CN=C5N)[C@H](OP(=O)([O-])[O-])[C@@H]3O)[C@@H](O)[C@H]2O)C=CC1.[H+]>>*N[C@@H](COP(=O)([O-])OCC(C)(C)[C@@H](O)C(=O)NCCC(=O)NCCSC(=O)C[C@H](O)CC(C)C)C(*)=O.NC(=O)C1=CC=C[N+]([C@@H]2O[C@H](COP(=O)([O-])OP(=O)([O-])OC[C@H]3O[C@@H](N4C=NC5=C4N=CN=C5N)[C@H](OP(=O)([O-])[O-])[C@@H]3O)[C@@H](O)[C@H]2O)=C1
Status: approved, chemically balanced.

Enzymes curated in Swiss-Prot (1 proteins, 1 organisms):
- Escherichia coli (strain K12): fabG, 3-oxoacyl-[acyl-carrier-protein] reductase FabG (P0AEK2; physiological direction left-to-right; experimental; PMID:10629181)

Literature: PMID:30327559, PMID:40963015, PMID:10629181
